Reaction: 5,6-Ep-15S-HETE (MNXM162458) + H2O2 (MNXM732620) = H(+) (MNXM1) + (15S)-hydroperoxy-(5Z,8Z,11Z,13E)-eicosatetraenoate (MNXM730447) + O2 (MNXM735438)
Mass and charge balanced.
Compounds:
- 5,6-Ep-15S-HETE (MNXM162458; chebi:64095), C20H30O4, charge 0, SMILES CCCCC[C@H](O)/C=C/C=C\C=C\C=C\[C@@H]1O[C@H]1CCCC(=O)O
- H2O2 (MNXM732620; chebi:16240), H2O2, charge 0, SMILES [H]OO[H]
- H(+) (MNXM1; mnx:PROTON), H, charge 1, SMILES [H+]
- (15S)-hydroperoxy-(5Z,8Z,11Z,13E)-eicosatetraenoate (MNXM730447; chebi:57446), C20H31O4, charge -1, SMILES CCCCC[C@@H](/C=C/C=C\C/C=C\C/C=C\CCCC(=O)[O-])OO
- O2 (MNXM735438; chebi:15379), O2, charge 0, SMILES O=O

The same reaction in each source database:
- BiGG: Hydrogen peroxide + 5(S),6(S)-epoxy-15(S)-hydroxy-7E,9E,11Z,13E-eicosatetraenoic acid anion; 5(S),6(S)-epoxy-15(S)-HETE = O2 O2 + 15-Hydroperoxyeicosatetraenoic acid
- BiGG: 5(S),6(S)-epoxy-15(S)-hydroxy-7E,9E,11Z,13E-eicosatetraenoic acid anion; 5(S),6(S)-epoxy-15(S)-HETE + Hydrogen peroxide = O2 O2 + 15-Hydroperoxyeicosatetraenoic acid
- VMH: O2 + 15(S)-HPETE(1-) => Hydrogen peroxide + 5(S),6(S)-epoxy-15(S)-hydroxy-7E,9E,11Z,13E-eicosatetraenoic acid anion

Names: Arachidonate 5-Lipoxygenase; RE3033

Source identifiers: BiGG RE3033C, BiGG RE3033N, BiGG RE3033R, VMH HMR_1018, VMH RE3033C, VMH RE3033N, VMH RE3033R
MetaNetX MNXR103777
